Category: Tektin
Organism: Homo sapiens
Source: UniProt family, family

Members (6):
- MAFIP, TEKT1, TEKT2, TEKT3, TEKT4, TEKT5